Category: Nuclear speckles
Organism: Homo sapiens
Source: HPA subcellular, location

Members (490):
2, AAGAB, ABHD17A, ADAM33, ADAMTS4, ADGRD1, AIPL1, AK6, AKAP17A, AKAP8L, ALYREF, ANKRD44, ANKRD55, ANXA9, AP5Z1, API5, AQP7, AQP7B, ARHGAP18, ARHGAP42, ARMCX5, ATP6V0A1, ATXN7L3, BARD1, BAZ2A, BCAS2, BCLAF1, BEND5, BHLHE22, BLTP2, BMP2K, BNIP3L, BPNT1, BRD1, BRD2, BRK1, C12orf57, C3orf62, C5orf46, C6orf52, CACTIN, CARMIL1, CBFA2T2, CBLL1, CCDC169, CCDC181, CCDC32, CCDC85C, CCNJL, CD2BP2
CDC25C, CDC34, CDK11A, CDK11B, CDK12, CDK13, CDX4, CDYL, CHD5, CHIC1, CHRNA3, CHTOP, CIR1, CIROZ, CKAP4, CLIC5, CMTR2, COG6, COPS4, CPSF6, CRIP1, CRIP3, CRY2, CSRNP2, CWC15, CWC22, CWC25, CWF19L2, CYGB, CYP4V2, CYSRT1, DACH1, DAZAP2, DBNDD1, DDX17, DDX39A, DDX39B, DDX42, DDX46, DENND1B, DEXI, DGKB, DGKZ, DHX15, DLX2, DNMT3L, DRP2, DUSP28, DYRK1A, E2F7
EAPP, EEPD1, EFCAB13, EGFL8, EHMT2, ELOA, EPC2, EPG5, EPHA2, EPHB6, EPOR, ERCC8, ESX1, ETAA1, EXOSC7, FAM107A, FAM174C, FAM178B, FAM227B, FANCG, FASTK, FBXL4, FBXO34, FCHSD2, FEV, FHIP2A, FIBP, FNDC1, FOXJ3, FOXO4, FYTTD1, GAB3, GADD45A, GAS1, GCAT, GCNT1, GNAQ, GNB5, GPATCH2, GPATCH8, GPN3, GRAMD2A, GRK5, GSC, GTF2H2, GTF2H2C, GTF2H4, H1-4, H2AX, HAUS6
HBP1, HDAC4, HDAC5, HELQ, HES5, HEXIM2, HIKESHI, HOXA6, HP1BP3, HPD, HRCT1, HSF4, HSPB3, HSPB6, HTR7, IK, IL15, IL16, ILRUN, IPCEF1, IQCK, IQUB, IRX5, ISL1, ISY1, ITGA7, ITPKC, JDP2, KAT6A, KAZN, KCNK13, KCTD20, KDM6B, KIAA1328, KIF22, KLF15, KLHDC7A, KTI12, LCA5L, LHPP, LHX4, LIMK1, LIN52, LMNA, LMTK2, LNP1, LPXN, LUC7L3, MAGEA4, MAMDC2
MAML3, MAMSTR, MAP3K7, MAP9, MAPDA, MAPK12, MAPK14, MAPK9, MAPT, MAST3, MBD4, MECOM, MED17, MKX, MMTAG2, MNS1, MOCS2, MORF4L1, MRTFB, MSX2, MYADM, NAMPT, NBPF3, NCAPG2, NCBP3, NDC80, NDUFB1, NEK8, NEUROG3, NFATC4, NFKBIZ, NME8, NR0B1, NR1H4, NR2F6, NR4A1, NR4A2, NR5A2, NSL1, NUGGC, NUP43, OIP5, OSER1, PABPN1, PACSIN2, PAGE3, PAK2, PALB2, PARN, PASD1
PCBP1, PCDHA5, PCLO, PCP2, PDZK1IP1, PEX39, PHAF1, PHF7, PHLDB3, PHYHD1, PINX1, PLA2G6, PLAG1, PLRG1, PNISR, PNN, POLDIP3, POLI, POLR2D, POLR3B, POMP, PPIE, PPIG, PPP1R16B, PPP1R8, PPP4R3A, PPP4R3B, PQBP1, PRCC, PRDM13, PRDM7, PRKAA1, PRKAA2, PRKN, PRPF18, PRPF19, PRPF4, PRPF40A, PRPF6, PRPF8, PRPS2, PRR32, PRR36, PSKH1, PSMD13, PSMD8, PTPRH, PUS7L, PYROXD1, R3HCC1L
RAD18, RAD52, RADX, RALGAPB, RAX2, RBBP6, RBM10, RBM14, RBM25, RBM26, RBM27, RBM39, RBM41, RBM6, RBM8A, RBP7, RCAN3, RFPL1, RFPL2, RFPL3, RFXAP, RMI2, RNF112, RNF151, RPL3L, RPLP2, RREB1, RSBN1L, RSRC1, RSRC2, RTEL1, RTL6, RUFY1, RUNDC1, RUVBL1, S100A11, S100PBP, S1PR2, SALL1, SAP130, SARNP, SART1, SCAND1, SCAPER, SDE2, SERPINB13, SETD1A, SETD2, SETD4, SF3A1
SF3A3, SF3B1, SF3B2, SF3B4, SFMBT2, SGK1, SGTB, SHANK2, SHPK, SIK2, SIM1, SIRT7, SLC25A12, SLC28A1, SLC2A4RG, SLC31A2, SLC34A1, SLC4A2, SLC9C2, SLU7, SMC4, SMC5, SMIM19, SMTNL2, SMURF2, SNRNP40, SNRPA1, SNRPB2, SNURF, SOCS6, SOHLH1, SON, SOX7, SPATA45, SPINDOC, SREK1, SRRM1, SRRM2, SRSF11, SRSF4, SRSF6, SSH3, STK17A, SYF2, TAB3, TADA2A, TADA2B, TAF5L, TAP2, TARBP1
TATDN2, TBC1D12, TBX19, TBXA2R, TCEAL2, TCEANC, TCF12, TCF15, TCF23, TCP11L2, TERT, THEM6, THOC1, THOC6, THOC7, THRAP3, TLCD4, TMEM179B, TMEM209, TMEM237, TMEM252, TMEM259, TOGARAM1, TOR1B, TREML1, TRIP12, TRIP13, TSC22D3, U2AF2, UBAP2L, UBASH3A, UBE3B, UBE4A, UFC1, UNC45A, USP22, USP36, USP43, VAX2, VPS72, VXN, WDR17, WHR1, WRN, WTAP, XYLB, YLPM1, ZAR1L, ZBTB18, ZBTB8A
ZC2HC1C, ZC3H11A, ZC3H11B, ZC3H11C, ZC3H14, ZC3H18, ZCCHC4, ZCWPW2, ZDHHC15, ZFP14, ZIM2, ZKSCAN7, ZMYND15, ZNF160, ZNF165, ZNF169, ZNF217, ZNF250, ZNF304, ZNF337, ZNF382, ZNF416, ZNF441, ZNF446, ZNF527, ZNF528, ZNF551, ZNF560, ZNF572, ZNF584, ZNF621, ZNF695, ZNF786, ZNF821, ZNF843, ZNHIT6, ZSCAN5A, ZSCAN5B, ZSCAN5C, ZSWIM5